# AIFM2
Organism: Homo sapiens
Identifier: Q9BRQ8
Protein name: Ferroptosis suppressor protein 1

Regulation collected from pathway and interaction resources:
- TP53 (Cellular tumor antigen p53) activates AIFM2 [SPIKE, Wang; PMID 1588974]
- TP53 (Cellular tumor antigen p53) induces transcription of AIFM2 [DoRothEA-A, DoRothEA-reviews, ExTRI, HTRI, HTRIdb, KEGG, RegNetwork, SIGNOR, TFactS, TRED, DoRothEA confidence A; PMID 12135761, 15273740]
- Binding partners, no direction known: TRIM54 [BioGRID, HuRI; PMID 37695069]

Intercellular roles and location: ecm, intracellular, plasma membrane, transmembrane